Caption: LAG3/MHC Class II Signaling Pathway. (1) LAG-3 is commonly expressed on regulatory T cells (Treg), effector T cells, and NK cells. Its main ligand is MHC class II, which is found upregulated on some tumor cells, tumor-infiltrating macrophages, and dendritic cells (DCs). LAG-3-MHC II interaction promotes inhibition of the responses of effector T cells and promotes the suppressive activity of Treg. (2) Double blocking of LAG3 and PD1 in synergy using antagonist antibodies against LAG3 in combination with PD-1/PD-L1 blockade, represents a novel strategy in oncology. Indeed, co-blocking LAG-3 and PD-1 enhances T-cell effectors and NK cells proliferation, promotes the release of pro-inflammatory cytokine, and inhibits Treg cells [].
Paper: Emerging Novel Therapeutic Approaches for Treatment of Advanced Cutaneous Melanoma. Francesca Comito, et al. Cancers (Basel). 2022 Jan;14(2):271. PMC8773625, F1
Pathway figure: Emerging Novel Therapeutic Approaches for Treatment of Advanced Cutaneous Melanoma
